One subsystem of OptFlux repository model iOD907, a genome-scale metabolic model of Kluyveromyces lactis NRRL Y-1140: 1 reaction and 1 gene.

reaction | equation | compartment | EC | gene rule | PMID
R01920 C3 (S-Adenosylmethioninamine+Putrescine=>5'-Methylthioadenosine+Spermidine+H+) | C01137 S-Adenosylmethioninamine + C00134 Putrescine → C00170 5'-Methylthioadenosine + C00315 Spermidine + C00080 H+ | cytoplasmic | 2.5.1.16 | SPE3_KLULA_KLLA0B09372g | -

Subsystem: Arginine and proline metabolism and Cysteine and methionine metabolism and Glutathione metabolism